Target: MGA
Organism: Homo sapiens
Identifier: Q8IWI9
Protein name: MAX gene-associated protein

Regulation collected from pathway and interaction resources:
1. MAX (Protein max) activates MGA [HINT, IntAct, Lit-BM-17, SIGNOR, SPIKE; PMID 33961781, 20936779, 21988832, 25609649, 27705803, 7954804]
2. AR (Androgen receptor) regulates transcription of MGA [HTRIdb; PMID 20610535]
3. TP53 (Cellular tumor antigen p53) induces transcription of MGA [HTRI, HTRIdb, DoRothEA confidence D; PMID 16980608]
4. Binding partners, no direction known: CBX3 [HINT, IntAct, Lit-BM-17, SPIKE; PMID 33961781, 20936779, 20850016, 27705803]; ZMYND11 [ELM, LMPID; PMID 11733528]

Intercellular roles and location: intracellular